IMP biosynthesis via de novo pathway in Streptococcus agalactiae serotype V (strain ATCC BAA-611 / 2603 V/R)

Class: Purine metabolism

Sub-pathway: 5-amino-1-(5-phospho-D-ribosyl)imidazole from N(2)-formyl-N(1)-(5-phospho-D-ribosyl)glycinamide
Step 2 of 2: Phosphoribosylformylglycinamidine cyclo-ligase, gene purM (SAG0027), UniProt Q8E2G1, EC 6.3.3.1
  2-formamido-N(1)-(5-O-phospho-beta-D-ribosyl)acetamidine + ATP = 5-amino-1-(5-phospho-beta-D-ribosyl)imidazole + ADP + phosphate + H(+) [RHEA:23032]
  Location: Cytoplasm
  Evidence for the pathway: by sequence model

Sub-pathway: 5-amino-1-(5-phospho-D-ribosyl)imidazole-4-carboxamide from 5-amino-1-(5-phospho-D-ribosyl)imidazole-4-carboxylate
Step 1 of 2: Phosphoribosylaminoimidazole-succinocarboxamide synthase, gene purC (SAG0024), UniProt Q8E2G4, EC 6.3.2.6
  5-amino-1-(5-phospho-D-ribosyl)imidazole-4-carboxylate + L-aspartate + ATP = (2S)-2-[5-amino-1-(5-phospho-beta-D-ribosyl)imidazole-4-carboxamido]succinate + ADP + phosphate + 2 H(+) [RHEA:22628]
  Evidence for the pathway: by sequence model

Sub-pathway: 5-formamido-1-(5-phospho-D-ribosyl)imidazole-4-carboxamide from 5-amino-1-(5-phospho-D-ribosyl)imidazole-4-carboxamide (10-formyl THF route)
Step 1 of 1: Bifunctional purine biosynthesis protein PurH, gene purH (SAG0030), UniProt P67546, EC 2.1.2.3, 3.5.4.10
  (6R)-10-formyltetrahydrofolate + 5-amino-1-(5-phospho-beta-D-ribosyl)imidazole-4-carboxamide = 5-formamido-1-(5-phospho-D-ribosyl)imidazole-4-carboxamide + (6S)-5,6,7,8-tetrahydrofolate [RHEA:22192]
  IMP + H2O = 5-formamido-1-(5-phospho-D-ribosyl)imidazole-4-carboxamide [RHEA:18445]
  Evidence for the pathway: by sequence model

Sub-pathway: IMP from 5-formamido-1-(5-phospho-D-ribosyl)imidazole-4-carboxamide
Step 1 of 1: Bifunctional purine biosynthesis protein PurH, gene purH (SAG0030), UniProt P67546, EC 2.1.2.3, 3.5.4.10
  (6R)-10-formyltetrahydrofolate + 5-amino-1-(5-phospho-beta-D-ribosyl)imidazole-4-carboxamide = 5-formamido-1-(5-phospho-D-ribosyl)imidazole-4-carboxamide + (6S)-5,6,7,8-tetrahydrofolate [RHEA:22192]
  IMP + H2O = 5-formamido-1-(5-phospho-D-ribosyl)imidazole-4-carboxamide [RHEA:18445]
  Evidence for the pathway: by sequence model
